Curated chemical-gene interactions, Comparative Toxicogenomics Database
Organism: Mus musculus

Effects on cell and tissue processes:
- the compound inhibits the reaction [[9-cis-retinal results in increased cellular response to high light intensity] which results in increased cell death], in Photoreceptor Cells, Cell Line (PMID 24519941)
- the compound inhibits the reaction [INS protein results in increased establishment of protein localization to plasma membrane], in 3T3-L1 Cells (PMID 30591588)
- the compound inhibits the reaction [[INS protein results in increased establishment of protein localization to plasma membrane] which affects the localization of SLC2A4 protein], in 3T3-L1 Cells (PMID 30591588)

Compound: Dibucaine (MeSH D003992)
